An enzyme class
Reactions measured:
- H2O + Adenosine 5'-phosphoramidate <-> NH3 + AMP

EC 3.9.1, Acting on phosphorus-nitrogen bonds (SABIO-RK enzyme)
Class: Hydrolases > Acting on phosphorus-nitrogen bonds > Acting on phosphorus-nitrogen bonds